Pathway figure: Circulating inflammatory cells in patients with metastatic breast cancer: Implications for treatment
Paper: Circulating inflammatory cells in patients with metastatic breast cancer: Implications for treatment. Caterina Gianni, et al. Front Oncol. 2022;12:882896. PMC9393759, F2
Text mining of the figure suggests these Homo sapiens genes: FAP, CD47, CD40, SIRPA, TLR7, CCR2, CSF1
Text mining of the figure suggests these Mus musculus genes: Fap, Cd47, Cd40, Sirpa, Tlr7, Ccr2, Csf1

Caption: Macrophage-targeted treatment strategies on study. Macrophage-targeted treatment strategies include: inhibition of macrophage and macrophage precursors recruitment targeting the CSF1-CSFR and CCL2-CCR2 pathways, depletion of tumor associated macrophages (TAMs) (like biphosphonates), repolarization of TAMs to an antitumor phenotype, inhibition of tumorigenic factors and mechanisms promoted by TAM and enhancement of macrophage-mediated tumor cell killing or phagocytosis. The repolarization of TAMs is mediated by stimulating the costimulatory receptor CD40, Toll-like receptor 7 (TLR7) or administrating anti-CD47 drugs. Anti CR3 factors enhance the innate activity of macrophages, favoring the antitumoral phenotypes. Ang2 and the respective receptor TIE2 constitute another druggable pathway favoring antitumor responses and inhibiting the functions of TAMs.
